Organism: Homo sapiens
Modification: ubiquitination

Substrates and sites (the sources may list a subunit or partner of the modifying enzyme):
- UVRAG: Lys517 [SIGNOR; PMID 30686098]; Lys559 [SIGNOR; PMID 30686098]

Enzyme: SMURF1
Protein name: E3 ubiquitin-protein ligase SMURF1